A lipid-related gene of Drosophila melanogaster (LIPID MAPS Proteome Database).

Similarity: Belongs to the ubiquitin family. SUMO subfamily.
Similarity: Contains 1 ubiquitin-like domain.
Subcellular Location: Nucleus .
GO process: cellular protein modification process (IGI); cellular response to transforming growth factor beta stimulus (IGI); central nervous system projection neuron axonogenesis (IMP); dendritic spine morphogenesis (IMP); dorsal appendage formation (IMP); lipid homeostasis (IMP); mitotic spindle organization (IMP); phagocytosis (IMP); positive regulation of MAP kinase activity (IMP); positive regulation of Ras protein signal transduction (IMP); protein desumoylation (IGI); protein import into nucleus (IGI); protein sumoylation (IDA); pupariation (IMP); syncytial blastoderm mitotic cell cycle (IMP); tricarboxylic acid cycle (IDA)
GO component: condensed chromosome outer kinetochore (IDA); condensed nuclear chromosome (IDA); condensed nuclear chromosome, centromeric region (IDA); midbody (IDA); nucleolus (IDA); nucleus (IDA)
Domains: Rad60/SUMO_like; Ubiquitin-like; Ubiquitin-related domain

Name of this entry: smt3, CG4494 gene product from transcript CG4494-RA (Drosophila melanogaster).